Candidate Homo sapiens genes, from OCR of the figure and alias matching: CIT, MAL, CS

Caption: Schematic representation of an ‘Ca. L. solanacearum’ cell bounded by inner and outer membranes. Cofactors (aqua) and amino acids (violet) that are predicted to be synthesized by ‘Ca. L. solanacearum’ are indicated by dark bold text; exogenously-supplied vitamins and amino acids are indicated in faint text. Ions, amino acids, and nucleotides are indicated by common abbreviations. Glucose-6-phosphate (G6P); fructose-6-phosphate (F6P); fructose bisphosphate (FBP); glyceraldehyde-3-phosphate (G3P); 1,3-bisphosphoglycerate (3PGP); 3-phosphoglycerate (3PG); 2-phosphoglycerate (2PG); phosphenolpyruvate (PEP); pyruvate (PYR); orotate (ORO); 5-phosphoribosyl diphosphate (PRPP); ornithine (Orn); citrulline (Ctn); arginosuccinate (ARS); acetyl-CoA (AcCoA); dihydroxyacetone phosphate (DHAP); oxaloacetate (OAA); citrate (CIT); 2-oxoglutarate (2OG); succinate (SUCC); fumarate (FUM); malate (MAL); erythrose-4-phosphate (E4P); S-adenosylmethionine (SAM); gamma-glutamylcysteine (GGC); glutathione (GSH); inorganic phosphate (Pi); flavin adenine dinucleotide (FAD); p-aminobenzoic acid (PABA); dihydroneopterin triphosphate (DHNTP); dihydronepterin (DHN); dihydrofolate (DHF); tetrahydrofolate (THF); polyglutamylated tetrahydrofolate (THF-Glun); dicarboxylate compounds (C4); dicarboxylate transporter (DctA); three-component ABC transporter (ABC);ATP/ADP nucleotide transporter (NttA); glucose permease (Per); phosphotransferase system (PTS); secretion system (SS); cation diffusion facilitator (CDF); high-afinity iron transporter (FTR1); Tol-import pathway (Tol); signal recognition particle secretion pathway (Sec-SRP); complex I (CI); complex II (CII); complex IV (CIV); complex V (CV); small-conductance mechanosensitive ion channel (MscS); large-conductance mechanosensitive ion channel (MscL); oxidative phosphorylation (OxPhos); and pentose phosphate pathway (PPP).
Paper: The Complete Genome Sequence of ‘Candidatus Liberibacter solanacearum’, the Bacterium Associated with Potato Zebra Chip Disease. Hong Lin, et al. PLoS One. 2011;6(4):e19135. PMC3084294, Figure 4
Pathway figure: The Complete Genome Sequence of ‘Candidatus Liberibacter solanacearum’, the Bacterium Associated with Potato Zebra Chip Disease
